RHEA:66480: gypsogenin + UDP-alpha-D-glucose = gypsogenin 28-beta-D-glucoside + UDP

Left side:
- gypsogenin [gypsogenin(1−)]: CHEBI:140467; formula C30H45O4, charge -1; SMILES CC1(C)CC[C@]2(C(=O)[O-])CC[C@]3(C)C(=CC[C@@H]4[C@@]5(C)CC[C@H](O)[C@@](C)(C=O)[C@@H]5CC[C@]43C)[C@@H]2C1
- UDP-alpha-D-glucose [UDP-α-D-glucose(2−)]: CHEBI:58885; formula C15H22N2O17P2, charge -2; SMILES O=c1ccn([C@@H]2O[C@H](COP(=O)([O-])OP(=O)([O-])O[C@H]3O[C@H](CO)[C@@H](O)[C@H](O)[C@H]3O)[C@@H](O)[C@H]2O)c(=O)[nH]1
Right side:
- gypsogenin 28-beta-D-glucoside [gypsogenin 28-β-D-glucoside]: CHEBI:167133; formula C36H56O9, charge 0; SMILES CC1(C)CC[C@]2(C(=O)O[C@H]3O[C@H](CO)[C@@H](O)[C@H](O)[C@H]3O)CC[C@]3(C)C(=CC[C@@H]4[C@@]5(C)CC[C@H](O)[C@@](C)(C=O)[C@@H]5CC[C@]43C)[C@@H]2C1
- UDP [UDP(3−)]: CHEBI:58223; formula C9H11N2O12P2, charge -3; SMILES O=c1ccn([C@@H]2O[C@H](COP(=O)([O-])OP(=O)([O-])[O-])[C@@H](O)[C@H]2O)c(=O)[nH]1
Reaction SMILES (left to right): [H][C@]12CC=C3[C@]4([H])CC(C)(C)CC[C@]4(C(=O)[O-])CC[C@@]3(C)[C@]1(C)CC[C@]1([H])[C@]2(C)CC[C@H](O)[C@@]1(C)C=O.O=C1C=CN([C@@H]2O[C@H](COP(=O)([O-])OP(=O)([O-])O[C@H]3O[C@H](CO)[C@@H](O)[C@H](O)[C@H]3O)[C@@H](O)[C@H]2O)C(=O)N1>>[H][C@]12CC=C3[C@]4([H])CC(C)(C)CC[C@]4(C(=O)O[C@H]4O[C@H](CO)[C@@H](O)[C@H](O)[C@H]4O)CC[C@@]3(C)[C@]1(C)CC[C@]1([H])[C@]2(C)CC[C@H](O)[C@@]1(C)C=O.O=C1C=CN([C@@H]2O[C@H](COP(=O)([O-])OP(=O)([O-])[O-])[C@@H](O)[C@H]2O)C(=O)N1
Status: approved, chemically balanced.
Cross-references: MetaCyc RXN-9012

Literature: PMID:17172290
